Pathway: fatty acid biosynthesis
Organism: Flavobacterium johnsoniae (strain ATCC 17061 / DSM 2064 / JCM 8514 / BCRC 14874 / CCUG 350202 / NBRC 14942 / NCIMB 11054 / UW101) (Cytophaga johnsonae)

Class: Lipid metabolism

Member: Acyl carrier protein, gene acpP (Fjoh_1137), UniProt A5FKU7
  Location: Cytoplasm
  Function: Carrier of the growing fatty acid chain in fatty acid biosynthesis.
  Evidence for the pathway: by sequence model
Member: Enoyl-[acyl-carrier-protein] reductase [NADH], gene fabV (Fjoh_3464), UniProt A5FE91, EC 1.3.1.9
  a 2,3-saturated acyl-[ACP] + NAD(+) = a (2E)-enoyl-[ACP] + NADH + H(+) [RHEA:10240]
  Evidence for the pathway: by sequence model
